MNXR205798: reaction in the MetaNetX namespace

Reaction: hesperetin-7-O-glucuronide [side 1] + H(+) [side 1] + ADP [side 1] + phosphate [side 1] = hesperetin-7-O-glucuronide [side 2] + ATP [side 1] + H2O [side 1]
Mass and charge balanced. Transport between compartments.
Compounds:
- hesperetin-7-O-glucuronide (MNXM126440; chebi:177264), C21H22O12, charge 0, SMILES COC1=C(O)C=C(C2COC3=C(O)C=C(OC4OC(C(=O)O)C(O)C(O)C4O)C=C3O2)C=C1
- H(+) (MNXM1; mnx:PROTON), H, charge 1, SMILES [H+]
- ADP (MNXM40333; chebi:456216), C10H12N5O10P2, charge -3, SMILES NC1=NC=NC2=C1N=CN2[C@@H]1O[C@H](COP(=O)([O-])OP(=O)([O-])[O-])[C@@H](O)[C@H]1O
- phosphate (MNXM9; chebi:43474), HO4P, charge -2, SMILES [H]OP(=O)([O-])[O-]
- ATP (MNXM3; chebi:30616), C10H12N5O13P3, charge -4, SMILES NC1=NC=NC2=C1N=CN2[C@@H]1O[C@H](COP(=O)([O-])OP(=O)([O-])OP(=O)([O-])[O-])[C@@H](O)[C@H]1O
- H2O (WATER; mnx:WATER), H2O, charge 0, SMILES [H]O[H]

The same reaction in each source database:
- VMH HST_7_GLCabc: Water [cytosol] + ATP [cytosol] + Hesperetin 7-O-Glucuronide (Aglycone Of Hesperidin) [extracellular] => h [cytosol] + ADP [cytosol] + hydrogenphosphate [cytosol] + Hesperetin 7-O-Glucuronide (Aglycone Of Hesperidin) [cytosol]
